Rivastigmine
Electrophorus electricus, Comparative Toxicogenomics Database, MeSH D000068836

Rivastigmine results in decreased activity of protein:
- ACHE (PMID 30088833)
- BCHE (PMID 33400519)
